Organism: Homo sapiens

Regulation collected from pathway and interaction resources:
ARAF (Serine/threonine-protein kinase A-Raf) acts on [this gene product] [HPRD, PhosphoPoint, SPIKE; PMID 12620389, 16189514]
ATM (Serine-protein kinase ATM) acts on [this gene product] [SPIKE, Sparser; PMID 26437438, 17525332]
RAF1 (RAF proto-oncogene serine/threonine-protein kinase) acts on [this gene product] [HPRD, PhosphoPoint, SPIKE; PMID 12620389, 17145710]
MLF1 (Myeloid leukemia factor 1) activates [this gene product] [HPRD, SIGNOR; PMID 15861129]
FOXP3 (Forkhead box protein P3) regulates transcription of [this gene product] [HTRIdb; PMID 20554955]
NR1I2 (Nuclear receptor subfamily 1 group I member 2) induces transcription of [this gene product] [HTRI, HTRIdb, DoRothEA confidence D; PMID 19129222]
STAT6 (Signal transducer and activator of transcription 6) regulates transcription of [this gene product] [PAZAR; PMID 21828071]
Binding partners, no direction known: COPS2 [HINT, HPRD, InnateDB, IntAct, Lit-BM-17; PMID 10903862, 20399188, 24421388, 25043011, 27029275, 31444342, 32034103, 33961781, 38332366, 11285227, 11337588, 9535219, 11967155, 16036220, 16045761, 26186194, 26456823]; COPS4 [HINT, HPRD, InnateDB; PMID 20399188, 25043011, 27029275, 32034103, 33961781, 11285227, 11337588, 14647295, 9707402, 9535219]; COPS5 [HINT, HPRD, InnateDB, IntAct; PMID 19615732, 20399188, 24421388, 25043011, 27029275, 31444342, 32034103, 33961781, 11285227, 11337588, 9535219]; COPS6 [HINT, HPRD, InnateDB, IntAct; PMID 19615732, 20399188, 24421388, 25043011, 27029275, 31444342, 32034103, 33961781, 38332366, 11285227, 11337588, 9535219]; COPS7A [HINT, HPRD, InnateDB, IntAct; PMID 20399188, 24421388, 25043011, 26496610, 27029275, 33961781, 11285227, 11337588, 9535219]; COPS8 [HINT, HPRD, HuRI, InnateDB, IntAct; PMID 12615944, 19141280, 20399188, 25043011, 27029275, 31444342, 32034103, 33961781, 38332366, 11285227, 11337588, 9535219, 32296183]; DDB1 [HINT, IntAct, Lit-BM-17, SPIKE; PMID 10777491, 22767593, 33961781, 35271311, 16036220, 16949367, 16964240, 17145710]; GPS1 [HINT, HPRD, InnateDB, Lit-BM-17; PMID 10903862, 11114242, 11285227, 11337588, 19141280, 20399188, 24421388, 25043011, 27029275, 31444342, 32034103, 33961781, 38332366, 19444310, 9535219, 16036220, 22414063, 26186194]; IKBKG [HPRD, Lit-BM-17, NetPath, SPIKE; PMID 11418127, 16189514]; ITGB2 [HPRD, Lit-BM-17, SPIKE; PMID 10766246, 16189514]; PHYH [HINT, IntAct, SPIKE; PMID 17353931, 32814053, 17145710]

Intercellular roles and location: intracellular
NetPath pathways: Tumor necrosis factor (TNF) alpha

Target: COPS3
Identifier: Q9UNS2
Protein name: COP9 signalosome complex subunit 3